Reaction: gibberellin A14 (MNXM3604) = (1R,2S,3S,4S,5S,8R,9R,12R)-5-Hydroxy-8-(hydroxymethyl)-4-methyl-13-methylidenetetracyclo[10.2.1.01,9.03,8]pentadecane-2,4-dicarboxylic acid (MNXM3993)
Not balanced or not checked.
Compounds:
- gibberellin A14 (MNXM3604; chebi:143961), C20H26O5, charge -2, SMILES C=C1C[C@]23C[C@H]1CC[C@H]2[C@]1(C)CC[C@H](O)[C@@](C)(C(=O)[O-])[C@H]1[C@@H]3C(=O)[O-]
- (1R,2S,3S,4S,5S,8R,9R,12R)-5-Hydroxy-8-(hydroxymethyl)-4-methyl-13-methylidenetetracyclo[10.2.1.01,9.03,8]pentadecane-2,4-dicarboxylic acid (MNXM3993; chebi:182499), C20H28O6, charge 0, SMILES C=C1C[C@]23C[C@H]1CC[C@H]2[C@]1(CO)CC[C@H](O)[C@@](C)(C(=O)O)[C@H]1[C@@H]3C(=O)O

The same reaction in each source database:
- KEGG: Gibberellin A14 <=> Gibberellin A37 open lactone
- ModelSEED: Gibberellin A14 = Gibberellin A37 open lactone

Names: R06324

Source identifiers: KEGG R06324, ModelSEED rxn04197
MetaNetX MNXR110144
